Data on one enzyme class from the literature (BRENDA) (part 8 of 11)
Reaction: guanosine 3',5'-cyclic phosphate + H2O = GMP

Source tissue (continued):
- Leydig cell (phosphodiesterase 5); Rattus norvegicus [Scipioni 2005]
- liver; Rattus norvegicus, Homo sapiens [Russell 1973, Wang 2003, Lakics 2010]
- liver (low gene expression); Homo sapiens [Almeida 2008]
- liver (very low expression); Mus musculus [Giordano 2001]
- liver (very low expression level); Homo sapiens [Lakics 2010]
- lung; Rattus norvegicus, Bos taurus, Homo sapiens, Cavia porcellus, Mus musculus [Francis 1988, Russell 1973, Thomas 1990, Francis 2000, Wang 2003, Blount 2004, Chan 2008, Lakics 2010, Guo 2015]
- lung (PDE5); Homo sapiens [Bischoff 2004]
- lung (highest PDE5 expression); Mus musculus [Giordano 2001]
- lung (low gene expression); Homo sapiens [Almeida 2008]
- lymphocytic leukemia cell; Mus musculus [Guo 2015]
- monocyte; Homo sapiens [Speranza 2009]
- muscle (muscle fibers of bladder); Homo sapiens, Rattus norvegicus [Filippi 2007]
- myoid cell (phosphodiesterase 5); Rattus norvegicus [Scipioni 2005]
- myometrium; Homo sapiens [Dolci 2006]
- myometrium (myometrial cell, level of isoform PDE5 decreases in all conditions that inhibit proliferation); Homo sapiens [Dolci 2006]
- myometrium (pregnant and non-pregnant); Homo sapiens [Belmonte 2005]
- N18TG2 cell; Mus musculus [Giorgi 1993]
- neuroblastoma cell (PDE5 is induced in neuroblastoma-glioma NG108-15 cells after dibutyryl treatment); Mus musculus [Giordano 2001]
- neuron; Rattus norvegicus, Mus musculus [van Staveren 2002]
- neutrophil (PFE9A gene expression is higher in neutrophils from sickle cell disease individuals compared to control cells); Homo sapiens [Almeida 2008]
- oocyte; Sus scrofa [Sasseville 2008]
- oocyte (PDE5 plays a role in regulating spontaneous maturation of oocytes); Mus musculus [Wang 2008]
- ovarian cumulus cell; Sus scrofa [Sasseville 2008]
- ovarian cumulus cell (PDE5 is present in cumulus cells of big, antral follicles); Mus musculus [Wang 2008]
- ovary; Mus musculus [Wang 2008]
- pancreas; Cavia porcellus, Homo sapiens [Methven 1980, Lakics 2010]
- penis; Homo sapiens [Gur 2008]
- peritoneal macrophage; Mus musculus [Guo 2015]
- peritoneal macrophage (in freshly isolated peritoneal exudate macrophage, isoform PDE5 is expressed. After 24h of cultures, PDE5 is no longer present); Rattus norvegicus [Witwicka 2007]
- peritubular cell (phosphodiesterase 5); Rattus norvegicus [Scipioni 2005]
- photoreceptor; Homo sapiens [Zhang 2004]
- photoreceptor (outer segments of rod and cone photoreceptors); Rana sp. [Cote 2000]
- photoreceptor (rod outer segment); Lithobates pipiens [Yamazaki 2002]
- photoreceptor cell; Mus musculus, Bos taurus [Tosi 2011, Chu 2010]
- platelet; Homo sapiens [Wang 2001]
- prostate; Homo sapiens [Lin 2000, Wang 2003]
- prostate gland; Homo sapiens [Koehler 2009]
- prostate main distribution in glandular and subglandular areas; Homo sapiens [Uckert 2006]
- pulmonary artery smooth muscle cell; Rattus norvegicus [Sun 2010, Li 2009]
- Purkinje cell (PDE5 is expressed in all Purkinje cells); Mus musculus [Bender 2004]
- RAW-264.7 cell; Mus musculus [Guo 2015]
- reticulocyte (PFE9A gene expression is higher in reticulocytes from sickle cell disease individuals compared to control cells); Homo sapiens [Almeida 2008]
- retina; Bos taurus, Lithobates catesbeianus, Rhinella marina, Lithobates grylio, Mus musculus, Rattus norvegicus, Homo sapiens [Yamazaki 1988b, Deterre 1986, Kawamura 1986, Hurley 1982a, Hurley 1982b, Caretta 1986, Sitaramayya 1983, Whalen 1990, Srivastava 1995, Oppert 1991a, Arshavsky 1992, Udovichenko 1993, Tar 1994, Otto-Bruc 1993, Oppert 1991b, Guo 2008, Davis 2008, Chen 2008, Song 2008, Tosi 2011, Yamazaki 2010b, Chu 2010]
- retina (PDE6); Bos taurus [Bischoff 2004]
- retina (two distinct isoenzymes exist in rods (PDE6R) and cones (PDE6C)); Bos taurus [Pentia 2005]
- retinal cone; Homo sapiens [Zhang 2004]
- retinal cone (PDE6alpha' is expressed exclusively in cone photoreceptors, its activity is important for the survival of cone photoreceptors); Danio rerio [Nishiwaki 2008]
- retinal rod; Homo sapiens, Bos taurus [Zhang 2004, Guo 2007, Yamazaki 2010b]
- retinal rod (in the rod photoreceptor PDE is entirely localized within the rod outer segment); Rattus norvegicus [Chen 2008]
- retinal rod (outer segment membrane); Bos taurus [Guo 2006, Grant 2006]
- retinal rod (rod photoreceptor); Mus musculus [Tsang 2006]
- S2 cell; Drosophila melanogaster [Day 2008]
- semen; Strongylocentrotus purpuratus [Utarabhand 1993]
- sensory neuron; Gallus gallus [Giordano 2004]
- skeletal muscle; Homo sapiens [Lakics 2010]
- skin (low gene expression); Homo sapiens [Almeida 2008]
- small intestine; Homo sapiens [Wang 2003, Lakics 2010]
- smooth muscle (presence of isoform PDE5 in smooth muscle of the clitoral erectile tissue); Homo sapiens [Oelke 2006]
- smooth muscle (smooth muscle specific expression of PDE5A3); Homo sapiens [Lin 2000]
- smooth muscle (splice variant PDE5A3 is specific to smooth muscle); Homo sapiens [Lin 2006]
- smooth muscle cell; Homo sapiens [Belmonte 2005]
- smooth muscle cell (PDE5 protein levels are strongly regulated by the mitotic activity of the smooth muscle cells, they are increased in quiescent, contractile myometrial cultures, and conditions in which proliferation is inhibited); Homo sapiens [Dolci 2006]
- smooth muscle cell (isoform PDE5 protein level is strongly regulated by the mitotic activity of cells); Homo sapiens [Dolci 2006]
- smooth muscle cell (of central cavernous arteries, phosphodiesterase 5); Homo sapiens [Waldkirch 2005]
- sperm flagellum; Strongylocentrotus purpuratus [Su 2006]
- spinal cord (cervical spinal cord, expression of isoforms PDE2, PDE5, and PDE9 in all lamina, in ventral motor neurons and in ependymal cells lining the central canal. Study on the influence of enzyme activity on NO-stimulated cGMP levels); Rattus norvegicus [de Vente 2006]
- spleen; Homo sapiens [Lakics 2010]
- spleen (highest expression levels of splice variants PDE9A5 and PDE9A1, expression levels of PDE9A1 in descending order, spleen, prostate, colon, kidney, brain, small intestine, heart, liver and lung, expression levels of PDE9A5 in descending order, spleen, brain, prostate, colon, small intestine, kidney, lung, heart and liver); Homo sapiens [Wang 2003]
- spleen (low gene expression); Homo sapiens [Almeida 2008]
- stomach; Homo sapiens, Oryctolagus cuniculus [Sopory 2004, Murthy 2008a, Lakics 2010]
- striatum; Rattus norvegicus [Domek-Lopacinska 2008]
- submandibular gland (PDE5 is present in young and adult gland); Rattus norvegicus [Tanaka 2002]
- T-84 cell (PDE5); Homo sapiens [O'Grady 2002]
- T-84 cell (colonic T84 cells); Homo sapiens [Sopory 2004]
- T-98G cell (low gene expression); Homo sapiens [Almeida 2008]
- testis; Rattus norvegicus, Homo sapiens [Dadvar 2009, Koehler 2009]
- testis (vascular smooth muscle cells, Leydig cells and peritubular cells, phosphodiesterase 5); Rattus norvegicus [Scipioni 2005]
- thyroid; Homo sapiens [Lakics 2010]
- umbilical artery smooth muscle; Homo sapiens [Santos-Silva 2008]
- urethra; Homo sapiens [Lin 2000]
- urethra (wide distribution of enzyme isoform PDE5, nerve-induced relaxation of urethral preparations are enhanced at low concentrations of enzyme inhibitors sildenafil, vardenafil, and tadalafil, with direct smooth muscle-relaxant actions of the inhibitors at high concentrations); Sus scrofa [Werkstroem 2006]
- uterine wall (constitutively present. No change in PDE-5 protein expression throughout pregnancy); Rattus norvegicus [Buhimschi 2004]
- uterus; Homo sapiens [Lin 2000]
- vas deferens; Homo sapiens [Koehler 2009]
- vas deferens (detected in all different muscular layers, as well as endothelial and smooth muscle cells of the blood vessels. No activity in luminal epithelial cells); Homo sapiens [Mancina 2005]
- vas deferens (detected in all different muscular layers, as well as endothelial and smoothmuscle cells of the blood vessels. No activity in luminal epithelial cells); Oryctolagus cuniculus [Mancina 2005]
- vascular endothelium; Homo sapiens, Rattus norvegicus [Filippi 2007]
- vascular smooth muscle (PDE5); Homo sapiens [Bischoff 2004]
- vascular smooth muscle cell; Rattus norvegicus [Liu 2008, Giachini 2011]
- vascular smooth muscle cell (phosphodiesterase 5); Rattus norvegicus [Scipioni 2005]

Post-translational modification:
- phosphoprotein (activation of isoform PDE5 by phosphorylation. PDE5 is dephosphorylated by the catalytic subunit of protein phosphatase 1 but not protein phosphatase 2A); Oryctolagus cuniculus [Murthy 2008a]
- phosphoprotein (phosphorylation presumably by protein kinase A or protein kinase G); Homo sapiens [Sopory 2004]
- phosphoprotein (protein kinase G-mediated phosphorylation up-regulates activity, PP1 phosphatase-mediated dephosphorylation down-regulates activity); Homo sapiens [Lin 2006]
- phosphoprotein (suPDE5 activity is regulated by phosphorylation. In vitro dephosphorylation of suPDE5 decreases activity by 50%); Strongylocentrotus purpuratus [Su 2006]
- side-chain modification (PDE5 is phosphorylated at Ser102 by cyclic nucleotide-dependent protein kinases, phosphorylation activates PDE5 catalytic site independently of cGMP binding to the allosteric sites); Homo sapiens [Reingruber 2008]
- side-chain modification (PDE5 is phosphorylated at Ser92 by cyclic nucleotide-dependent protein kinases, phosphorylation activates PDE5 catalytic site independently of cGMP binding to the allosteric sites); Bos taurus [Reingruber 2008]

Variants:
- expression of isoform PDE6 wild-type and mutant C68A gamma-subunit in Escherichia coli, preparation of homogeneous and isotopically labeled protein for NMR analysis; Bos taurus [Guo 2007]
- introduction of a modified Pde6g gene for PDE6gamma into a line of Pde6gtm1/Pde6gtm1 mice that do not express PDE6gamma. The resulting ILE86TER mutant mice have a PDE6gamma that lacks the two final carboxyl-terminal Ile86 and Ile87 residues, a mutation that reduces inhibition by PDE6gamma. ILE86TER rods show a decreased sensitivity and rate of activation, and a decreased rate of decay of the photoresponse, consistent with decreased inhibition of PDE6 alpha and beta by PDE6gamma. ILE86TER mutant rods have a higher rate of spontaneous activation of PDE6 than wild-type rods; Mus musculus [Tsang 2011]
- overexpression of PDE6 gamma subunit in rod photoreceptors decreases the rate of rise of the rod response at dim intensities and also produces a marked acceleration in the falling phase of the light response and more rapid recovery of sensitivity and circulating current after prolonged light exposure; Mus musculus [Tsang 2006]
- C1128S (the unprenylated mutant enzyme is mainly localized to the cytosol); Drosophila melanogaster [Day 2008]
- C68A (expression of isoform PDE6 wild-type and mutant C68A gamma-subunit in Escherichia coli, preparation of homogeneous and isotopically labeled protein for NMR analysis); Bos taurus [Guo 2007]
- D166A (mutation reduces cGMP affinity); Gallus gallus [Huang 2004]
- D169A (mutant enzyme shows no binding of cGMP); Gallus gallus [Huang 2004]
- D196A (the mutation disrupts cGMP binding and increases cAMP affinity in constructs containing only GAF (mammalian cGMP-dependent PDEs, Anabaena adenylyl cyclases, and Escherichia coli FhlA), causing an altered cAMP-bound structural conformation); Mus musculus [Heikaus 2008]
- D299A (mutation in GAF-domain, no change in cGMP binding affinity); Homo sapiens [Sopory 2003]
- D644A (10% and 4% of maximal activity in the absence of Mn2+ and Mg2+, respectively); Bos taurus [Francis 2000]
- D714A (33% and 22% of maximal activity in the absence of Mn2+ and Mg2+, respectively); Bos taurus [Francis 2000]
- D754A (59% and 28% of maximal activity in the absence of Mn2+ and Mg2+, respectively); Bos taurus [Francis 2000]
- D762A (mutant protein shows no cGMP hydrolytic activity); Plasmodium falciparum [Yuasa 2005]
- E124A (mutation reduces cGMP affinity); Gallus gallus [Huang 2004]
- E632A (20% and 16% of maximal activity in the absence of Mn2+ and Mg2+, respectively); Bos taurus [Francis 2000]
- E672A (3% and 8% of maximal activity in the absence of Mn2+ and Mg2+, respectively); Bos taurus [Francis 2000]
- F123A (mutant enzyme shows no binding of cGMP); Gallus gallus [Huang 2004]
- F123W (mutant enzyme shows no binding of cGMP); Gallus gallus [Huang 2004]
- F123Y (mutation reduces cGMP affinity); Gallus gallus [Huang 2004]
- F163A (mutantion in GAFa domain of enzyme, mutant is unable to bind cGMP); Homo sapiens [Biswas 2008]
- F205A (mutation in GAF-domain, no cGMP binding); Homo sapiens [Sopory 2003]
- F205Q (mutation in GAF-domain, no cGMP binding); Homo sapiens [Sopory 2003]
- F786A (modest decrease in affinities for substrate cGMP and inhibitors vardenafil, sildenafil, tadalafil, 3-isobutyl-1-methylxanthine); Homo sapiens [Zoraghi 2007]
- F820A (decrease in affinities for substrate cGMP and inhibitors vardenafil, sildenafil, tadalafil, 3-isobutyl-1-methylxanthine); Homo sapiens [Zoraghi 2007]
- G788A (mutant enzyme retains cGMP hydrolytic activity, KM-value is nearly identical to wild-type value, the IC50-value for zaprinast is 1.5fold higher than wild-type value); Plasmodium falciparum [Yuasa 2005]
- H603A (38% and 22% of maximal activity in the absence of Mn2+ and Mg2+, respectively); Bos taurus [Francis 2000]
- H607A (3.9% and 13% of maximal activity in the absence of Mn2+ and Mg2+, respectively); Bos taurus [Francis 2000]
- H613A (modest decrease in affinities for substrate cGMP and inhibitors vardenafil, sildenafil, tadalafil, 3-isobutyl-1-methylxanthine); Homo sapiens [Zoraghi 2007]
- H620Q (generation of Pde6bH620Q mice as mouse model, knockdown of guanylate cyclase and cGMP-gated Na+/Ca2+ channels, phenotype compared to control C57BL/6J mice, overview); Mus musculus [Tosi 2011]
- H620Q (the mutant shows reduced PDE6 activity that may result in an increased Ca2+ to promote photoreceptor death); Mus musculus [Davis 2008]
- H643A (3% and less than 1% of maximal activity in the absence of Mn2+ and Mg2+, respectively); Bos taurus [Francis 2000]
- H647A (less than 1% of maximal activity in the absence of Mn2+ and Mg2+, respectively); Bos taurus [Francis 2000]
- H675A (9% and 4% of maximal activity in the absence of Mn2+ and Mg2+, respectively); Bos taurus [Francis 2000]
- K170A (mutation reduces cGMP affinity); Gallus gallus [Huang 2004]
- L765A (modest decrease in affinities for substrate cGMP and inhibitors vardenafil, sildenafil, tadalafil, 3-isobutyl-1-methylxanthine); Homo sapiens [Zoraghi 2007]
- N604A (less than 2% of maximal activity in the absence of Mn2+ and Mg2+, respectively); Bos taurus [Francis 2000]
- N661A (the substitution moderately increases the Km value for cGMP hydrolysis but it markedly decreases the potency of PDE5/6cd inhibition by Pgamma inhibitory peptide); Bos taurus [Barren 2009]
- Q817A (decrease in affinities for substrate cGMP and inhibitors vardenafil, sildenafil, tadalafil, 3-isobutyl-1-methylxanthine); Homo sapiens [Zoraghi 2007]
- S165A (mutation reduces cGMP affinity); Gallus gallus [Huang 2004]
- S97A (mutation reduces cGMP affinity); Gallus gallus [Huang 2004]
- T172A (mutant enzyme shows no binding of cGMP); Gallus gallus [Huang 2004]
- T175A (mutation reduces cGMP affinity); Gallus gallus [Huang 2004]
- T176A (mutant enzyme shows no binding of cGMP); Gallus gallus [Huang 2004]
- V782A (decrease in affinities for substrate cGMP and inhibitors vardenafil, sildenafil, tadalafil, 3-isobutyl-1-methylxanthine); Homo sapiens [Zoraghi 2007]
- Y612A (decrease in affinities for substrate cGMP and inhibitors vardenafil, sildenafil, tadalafil, 3-isobutyl-1-methylxanthine); Homo sapiens [Zoraghi 2007]
- Y612F (modest decrease in affinities for substrate cGMP and inhibitors vardenafil, sildenafil, tadalafil, 3-isobutyl-1-methylxanthine); Homo sapiens [Zoraghi 2007]

Enzyme: EC 3.1.4.35: 3',5'-cyclic-GMP phosphodiesterase.

References:
[Giorgi 1993] Giorgi, M.; Caniglia, C.; Scarsella, G.; Augusti-Tocco, G. Characterization of 3':5' cyclic nucleotide phosphodiesterase activities of mouse neuroblastoma N18TG2 cells (1993), FEBS Lett., 324, 76-80.
[Francis 1988] Francis, S.H.; Corbin, J.D. Purification of cGMP-binding protein phosphodiesterase from rat lung (1988), Methods Enzymol., 159, 722-729.
[Yamazaki 1988b] Yamazaki, A.; Tatsumi, M.; Bitensky, M.W. Purification of rod outer segment GTP-binding protein subunits and cGMP phosphodiesterase by single-step column chromatography (1988), Methods Enzymol., 159, 702-710.
[Deterre 1986] Deterre, P.; Bigay, J.; Robert, M.; Pfister, C.; Kuhn, H.; Chabre, M. Activation of retinal rod cyclic GMP-phosphodiesterase by transducin: characterization of the complex formed by phosphodiesterase inhibitor and transducin alpha-subunit (1986), Proteins Struct. Funct. Genet., 1, 188-193.
[Kawamura 1986] Kawamura, S.; Murakami, M. Characterization of the light-induced increase in the Michaelis constant of the cGMP phosphodiesterase in frog rod outer segments (1986), Biochim. Biophys. Acta, 870, 256-266.
[Hurley 1982a] Hurley, J.B.; Stryer, L. Purification and characterization of the gamma regulatory subunit of the cyclic GMP phosphodiesterase from retinal rod outer segments (1982), J. Biol. Chem., 257, 11094-11099.
[Hurley 1982b] Hurley, J.B. Isolation and assay of a phosphodiesterase inhibitor from retinal rod outer segments (1982), Methods Enzymol., 81, 542-547.
[Methven 1980] Methven, P.; Lemon, M.; Bhoola, K. The metabolism of cyclic nucleotides in the guinea-pig pancreas. Cyclic AMP phosphodiesterase and cyclic GMP phosphodiesterase (1980), Biochem. J., 186, 491-498.
[Russell 1973] Russell, T.R.; Terasaki, W.L.; Appleman, M.M. Separate phosphodiesterases for the hydrolysis of cyclic adenosine 3,5-monophosphate and cyclic guanosine 3,5-monophosphate in rat liver (1973), J. Biol. Chem., 248, 1334-1340.
[Caretta 1986] Caretta, A.; Stein, P.J. Light- and nucleotide-dependent binding of phosphodiesterase to rod disk membranes: correlation with light-scattering changes and vesicle aggregation (1986), Biochemistry, 25, 2335-2341.
[Sitaramayya 1983] Sitaramayya, A.; Liebman, P.A. Phosphorylation of rhodopsin and quenching of cyclic GMP phosphodiesterase activation by ATP at weak bleaches (1983), J. Biol. Chem., 258, 12106-12109.
[Whalen 1990] Whalen, M.M.; Bitensky, M.W.; Takemoto, D.J. The effect of the gamma-subunit of the cyclic GMP phosphodiesterase of bovine and frog (Rana catesbiana) retinal rod outer segments on the kinetic parameters of the enzyme (1990), Biochem. J., 265, 655-658.
[Srivastava 1995] Srivastava, D.; Fox, D.A.; Hurwitz, R.L. Effects of magnesium on cyclic GMP hydrolysis by the bovine retinal rod cyclic GMP phosphodiesterase (1995), Biochem. J., 308, 653-658.
[Oppert 1991a] Oppert, B.; Cunnick, J.M.; Hurt, D.; Tamoto, D.J. Identification of the retinal cyclic GMP phosphodiesterase inhibitory gamma-subunit interaction sites on the catalytic alpha-subunit (1991), J. Biol. Chem., 266, 16607-16613.
[Thomas 1990] Thomas, M.K.; Francis, S.H.; Corbin, J.D. Characterization of a purified bovine lung cGMP-binding cGMP phosphodiesterase (1990), J. Biol. Chem., 265, 14964-14970.
[Arshavsky 1992] Arshavsky, V.Y.; Dumke, C.L.; Bownds, M.D. Noncatalytic cGMP-binding sites of amphibian rod cGMP phosphodiesterase control interaction with its inhibitory gamma-subunits (1992), J. Biol. Chem., 267, 24501-24507.
[Udovichenko 1993] Udovichenko, I.P.; Cunnick, J.; Gonzales, K.; Takemoto, D.J. Phosphorylation of bovine rod photoreceptor cyclic GMP phosphodiesterase (1993), Biochem. J., 295, 49-55.
[Tar 1994] Tar, A.; Ting, T.D.; Ho, Y.K. Purification of bovine retinal cGMP phosphodiesterase (1994), Methods Enzymol., 238, 3-12.
[Otto-Bruc 1993] Otto-Bruc, A.; Antonny, B.; Vuong, T.M.; Chardin, P.; Chabre, M. Interaction between the retinal cyclic GMP phosphodiesterase inhibitor and transducin. Kinetics and affinity studies (1993), Biochemistry, 32, 8636-8645.
[Oppert 1991b] Oppert, B.; Gonzalez, K.; Hurt, D.; Cunnick, J.; Takemoto, D. Retinal cyclic-GMP phosphodiesterase gamma-subunit: use of mutant synthetic peptides to define function (1991), Biochem. Biophys. Res. Commun., 181, 306-309.
[Utarabhand 1993] Utarabhand, P. Partial purification of cyclic guanosine monophosphate phosphodiesterase from sea urchin (Strongylocentrotus purpuratus) sperm (1993), Comp. Biochem. Physiol. B, 104, 577-581.
[Tanaka 2002] Tanaka, S.; Shimooka, S.; Shimomura, H. Changes in phosphodiesterase activity in the developing rat submandibular gland (2002), Arch. Oral Biol., 47, 567-576.
[Lin 2000] Lin, C.S.; Lau, A.; Tu, R.; Lue, T.F. Expression of three isoforms of cGMP-binding cGMP-specific phosphodiesterase (PDE5) in human penile cavernosum (2000), Biochem. Biophys. Res. Commun., 268, 628-635.
[Francis 2000] Francis, S.H.; Turko, I.V.; Grimes, K.A.; Corbin, J.D. Histidine-607 and histidine-643 provide important interactions for metal support of catalysis in phosphodiesterase-5 (2000), Biochemistry, 39, 9591-9596.
[Giordano 2001] Giordano, D.; De Stefano, M.E.; Citro, G.; Modica, A.; Giorgi, M. Expression of cGMP-binding cGMP-specific phosphodiesterase (PDE5) in mouse tissues and cell lines using an antibody against the enzyme amino-terminal domain (2001), Biochim. Biophys. Acta, 1539, 16-27.
[Sopory 2004] Sopory, S.; Kaur, T.; Visweswariah, S.S. The cGMP-binding, cGMP-specific phosphodiesterase (PDE5): intestinal cell expression, regulation and role in fluid secretion (2004), Cell. Signal., 16, 681-692.
[Sopory 2003] Sopory, S.; Balaji, S.; Srinivasan, N.; Visweswariah, S.S. Modeling and mutational analysis of the GAF domain of the cGMP-binding, cGMP-specific phosphodiesterase, PDE5 (2003), FEBS Lett., 539, 161-166.
[Wang 2003] Wang, P.; Wu, P.; Egan, R.W.; Billah, M.M. Identification and characterization of a new human type 9 cGMP-specific phosphodiesterase splice variant (PDE9A5). Differential tissue distribution and subcellular localization of PDE9A variants (2003), Gene, 314, 15-27.
[Yamazaki 2002] Yamazaki, M.; Li, N.; Bondarenko, V.A.; Yamazaki, R.K.; Baehr, W.; Yamazaki, A. Binding of cGMP to GAF domains in amphibian rod photoreceptor cGMP phosphodiesterase (PDE). Identification of GAF domains in PDE alphabeta subunits and distinct domains in the PDE gamma subunit involved in stimulation of cGMP binding to GAF domains (2002), J. Biol. Chem., 277, 40675-40686.
[O'Grady 2002] O'Grady, S.M.; Jiang, X.; Maniak, P.J.; Birmachu, W.; Scribner, L.R.; Bulbulian, B.; Gullikson, G.W. Cyclic AMP-dependent Cl secretion is regulated by multiple phosphodiesterase subtypes in human colonic epithelial cells (2002), J. Membr. Biol., 185, 137-144.
[van Staveren 2002] van Staveren, W.C.; Glick, J.; Markerink-van Ittersum, M.; Shimizu, M.; Beavo, J.A.; Steinbusch, H.W.; de Vente, J. Cloning and localization of the cGMP-specific phosphodiesterase type 9 in the rat brain (2002), J. Neurocytol., 31, 729-741.
[Wang 2001] Wang, P.; Wu, P.; Myers, J.G.; Stamford, A.; Egan, R.W.; Billah, M.M. Characterization of human, dog and rabbit corpus cavernosum type 5 phosphodiesterases (2001), Life Sci., 68, 1977-1987.
[Cote 2000] Cote, R.H. Kinetics and regulation of cGMP binding to noncatalytic binding sites on photoreceptor phosphodiesterase (2000), Methods Enzymol., 315, 646-672.
[Buhimschi 2004] Buhimschi, C.S.; Garfield, R.E.; Weiner, C.P.; Buhimschi, I.A. The presence and function of phosphodiesterase type 5 in the rat myometrium (2004), Am. J. Obstet. Gynecol., 190, 268-274.
[Dolci 2006] Dolci, S.; Belmonte, A.; Santone, R.; Giorgi, M.; Pellegrini, M.; Carosa, E.; Piccione, E.; Lenzi, A.; Jannini, E.A. Subcellular localization and regulation of type-1C and type-5 phosphodiesterases (2006), Biochem. Biophys. Res. Commun., 341, 837-846.
[Yuasa 2005] Yuasa, K.; Mi-Ichi, F.; Kobayashi, T.; Yamanouchi, M.; Kotera, J.; Kita, K.; Omori, K. PfPDE1, a novel cGMP-specific phosphodiesterase from the human malaria parasite Plasmodium falciparum (2005), Biochem. J., 392, 221-229.
[Zhang 2004] Zhang, J.; Kuvelkar, R.; Wu, P.; Egan, R.W.; Billah, M.M.; Wang, P. Differential inhibitor sensitivity between human recombinant and native photoreceptor cGMP-phosphodiesterases (PDE6s) (2004), Biochem. Pharmacol., 68, 867-873.
[Scipioni 2005] Scipioni, A.; Stefanini, S.; Santone, R.; Giorgi, M. Immunohistochemical localisation of PDE5 in Leydig and myoid cells of prepuberal and adult rat testis (2005), Histochem. Cell Biol., 124, 401-407.
[Bischoff 2004] Bischoff, E. Potency, selectivity, and consequences of nonselectivity of PDE inhibition (2004), Int. J. Impot. Res., 16, S11-S14.
[Huang 2004] Huang, D.; Hinds, T.R.; Martinez, S.E.; Doneanu, C.; Beavo, J.A. Molecular determinants of cGMP binding to chicken cone photoreceptor phosphodiesterase (2004), J. Biol. Chem., 279, 48143-48151.
[Giordano 2004] Giordano, D.; Giorgi, M.; Tata, A.M.; Modica, A.; Augusti-Tocco, G. Expression of PDE5 splice variants during ontogenesis of chick dorsal root ganglia (2004), J. Neurosci. Res., 78, 815-823.
[Belmonte 2005] Belmonte, A.; Ticconi, C.; Dolci, S.; Giorgi, M.; Zicari, A.; Lenzi, A.; Jannini, E.A.; Piccione, E. Regulation of phosphodiesterase 5 expression and activity in human pregnant and non-pregnant myometrial cells by human chorionic gonadotropin (2005), J. Soc. Gynecol. Investig., 12, 570-577.
[Pentia 2005] Pentia, D.C.; Hosier, S.; Collupy, R.A.; Valeriani, B.A.; Cote, R.H. Purification of PDE6 isozymes from mammalian retina (2005), Methods Mol. Biol., 307, 125-140.
[Su 2006] Su, Y.H.; Vacquier, V.D. Cyclic GMP-specific phosphodiesterase-5 regulates motility of sea urchin spermatozoa (2006), Mol. Biol. Cell, 17, 114-121.
[Mancina 2005] Mancina, R.; Filippi, S.; Marini, M.; Morelli, A.; Vignozzi, L.; Salonia, A.; Montorsi, F.; Mondaini, N.; Vannelli, G.B.; Donati, S.; Lotti, F.; Forti, G.; Maggi, M. Expression and functional activity of phosphodiesterase type 5 in human and rabbit vas deferens (2005), Mol. Hum. Reprod., 11, 107-115.
[Blount 2004] Blount, M.A.; Beasley, A.; Zoraghi, R.; Sekhar, K.R.; Bessay, E.P.; Francis, S.H.; Corbin, J.D. Binding of tritiated sildenafil, tadalafil, or vardenafil to the phosphodiesterase-5 catalytic site displays potency, specificity, heterogeneity, and cGMP stimulation (2004), Mol. Pharmacol., 66, 144-152.
[Bender 2004] Bender, A.T.; Beavo, J.A. Specific localized expression of cGMP PDEs in Purkinje neurons and macrophages (2004), Neurochem. Int., 45, 853-857.
[Oelke 2006] Oelke, M.; Hedlund, P.; Albrecht, K.; Ellinghaus, P.; Stief, C.G.; Jonas, U.; Andersson, K.E.; Uckert, S. Expression of cAMP and cGMP-phosphodiesterase isoenzymes 3, 4, and 5 in the human clitoris: immunohistochemical and molecular biology study (2006), Urology, 67, 1111-1116.
[Waldkirch 2005] Waldkirch, E.; Uckert, S.; Yildirim, H.; Sohn, M.; Jonas, U.; Stief, C.G.; Andersson, K.E.; Hedlund, P. Cyclic AMP-specific and cyclic GMP-specific phosphodiesterase isoenzymes in human cavernous arteries--immunohistochemical distribution and functional significance (2005), World J. Urol., 23, 405-410.
[Zoraghi 2007] Zoraghi, R.; Francis, S.H.; Corbin, J.D. Critical amino acids in phosphodiesterase-5 catalytic site that provide for high-affinity interaction with cyclic guanosine monophosphate and inhibitors (2007), Biochemistry, 46, 13554-13563.
[Biswas 2008] Biswas, K.H.; Sopory, S.; Visweswariah, S.S. The GAF domain of the cGMP-binding, cGMP-specific phosphodiesterase (PDE5) is a sensor and a sink for cGMP (2008), Biochemistry, 47, 3534-3543.
[Witwicka 2007] Witwicka, H.; Kobialka, M.; Siednienko, J.; Mitkiewicz, M.; Gorczyca, W.A. Expression and activity of cGMP-dependent phosphodiesterases is up-regulated by lipopolysaccharide (LPS) in rat peritoneal macrophages (2007), Biochim. Biophys. Acta, 1773, 209-218.
[Werkstroem 2006] Werkstroem, V.; Svensson, A.; Andersson, K.E.; Hedlund, P. Phosphodiesterase 5 in the female pig and human urethra: morphological and functional aspects (2006), BJU Int., 98, 414-423.
[Murthy 2008a] Murthy, K.S. Contractile agonists attenuate cGMP levels by stimulating phosphorylation of cGMP-specific PDE5; an effect mediated by RhoA/PKC-dependent inhibition of protein phosphatase 1 (2008), Br. J. Pharmacol., 2008, 1-11.
[Lin 2006] Lin, C.S.; Lin, G.; Xin, Z.C.; Lue, T.F. Expression, distribution and regulation of phosphodiesterase 5 (2006), Curr. Pharm. Des., 12, 3439-3457.
[Filippi 2007] Filippi, S.; Morelli, A.; Sandner, P.; Fibbi, B.; Mancina, R.; Marini, M.; Gacci, M.; Vignozzi, L.; Vannelli, G.B.; Carini, M.; Forti, G.; Maggi, M. Characterization and functional role of androgen-dependent PDE5 activity in the bladder (2007), Endocrinology, 148, 1019-1029.
[Uckert 2006] Uckert, S.; Oelke, M.; Stief, C.G.; Andersson, K.E.; Jonas, U.; Hedlund, P. Immunohistochemical distribution of cAMP- and cGMP-phosphodiesterase (PDE) isoenzymes in the human prostate (2006), Eur. Urol., 49, 740-745.
[Guo 2006] Guo, L.W.; Muradov, H.; Hajipour, A.R.; Sievert, M.K.; Artemyev, N.O.; Ruoho, A.E. The inhibitory gamma subunit of the rod cGMP phosphodiesterase binds the catalytic subunits in an extended linear structure (2006), J. Biol. Chem., 281, 15412-15422.
[Grant 2006] Grant, J.E.; Guo, L.W.; Vestling, M.M.; Martemyanov, K.A.; Arshavsky, V.Y.; Ruoho, A.E. The N terminus of GTP gamma S-activated transducin alpha-subunit interacts with the C terminus of the cGMP phosphodiesterase gamma-subunit (2006), J. Biol. Chem., 281, 6194-6202.
[de Vente 2006] de Vente, J.; Markerink-van Ittersum, M.; Vles, J.S. The role of phosphodiesterase isoforms 2, 5, and 9 in the regulation of NO-dependent and NO-independent cGMP production in the rat cervical spinal cord (2006), J. Chem. Neuroanat., 31, 275-303.
[Tsang 2006] Tsang, S.H.; Woodruff, M.L.; Chen, C.K.; Yamashita, C.Y.; Cilluffo, M.C.; Rao, A.L.; Farber, D.B.; Fain, G.L. GAP-independent termination of photoreceptor light response by excess gamma subunit of the cGMP-phosphodiesterase (2006), J. Neurosci., 26, 4472-4480.
[Guo 2007] Guo, L.W.; Assadi-Porter, F.M.; Grant, J.E.; Wu, H.; Markley, J.L.; Ruoho, A.E. One-step purification of bacterially expressed recombinant transducin alpha-subunit and isotopically labeled PDE6 gamma-subunit for NMR analysis (2007), Protein Expr. Purif., 51, 187-197.
[Day 2008] Day, J.P.; Cleghon, V.; Houslay, M.D.; Davies, S.A. Regulation of a Drosophila melanogaster cGMP-specific phosphodiesterase by prenylation and interaction with a prenyl-binding protein (2008), Biochem. J., 414, 363-374.
[Almeida 2008] Almeida, C.B.; Traina, F.; Lanaro, C.; Canalli, A.A.; Saad, S.T.; Costa, F.F.; Conran, N. High expression of the cGMP-specific phosphodiesterase, PDE9A, in sickle cell disease (SCD) and the effects of its inhibition in erythroid cells and SCD neutrophils (2008), Br. J. Haematol., 142, 836-844.
[Domek-Lopacinska 2008] Domek-Lopacinska, K.; Strosznajder, J.B. The effect of selective inhibition of cyclic GMP hydrolyzing phosphodiesterases 2 and 5 on learning and memory processes and nitric oxide synthase activity in brain during aging (2008), Brain Res., 1216, 68-77.
[Guo 2008] Guo, L.W.; Ruoho, A.E. The retinal cGMP phosphodiesterase gamma-subunit - a chameleon (2008), Curr. Protein Pept. Sci., 9, 611-625.
[Sasseville 2008] Sasseville, M.; Cote, N.; Gagnon, M.C.; Richard, F.J. Up-regulation of 3',5'-cyclic guanosine monophosphate-specific phosphodiesterase in the porcine cumulus-oocyte complex affects steroidogenesis during in vitro maturation (2008), Endocrinology, 149, 5568-5576.
[Santos-Silva 2008] Santos-Silva, A.J.; Cairrao, E.; Morgado, M.; Alvarez, E.; Verde, I. PDE4 and PDE5 regulate cyclic nucleotides relaxing effects in human umbilical arteries (2008), Eur. J. Pharmacol., 582, 102-109.
[Wang 2008] Wang, S.; Ning, G.; Chen, X.; Yang, J.; Ouyang, H.; Zhang, H.; Tai, P.; Mu, X.; Zhou, B.; Zhang, M.; Xia, G. PDE5 modulates oocyte spontaneous maturation via cGMP-cAMP but not cGMP-PKG signaling (2008), Front. Biosci., 13, 7087-7095.
[Chan 2008] Chan, A.L.; Huang, H.L.; Chien, H.C.; Chen, C.M.; Lin, C.N.; Ko, W.C. Inhibitory effects of quercetin derivatives on phosphodiesterase isozymes and high-affinity [3H]-rolipram binding in guinea pig tissues (2008), Invest. New Drugs, 26, 417-424.
[Davis 2008] Davis, R.J.; Tosi, J.; Janisch, K.M.; Kasanuki, J.M.; Wang, N.K.; Kong, J.; Tsui, I.; Cilluffo, M.; Woodruff, M.L.; Fain, G.L.; Lin, C.S.; Tsang, S.H. Functional rescue of degenerating photoreceptors in mice homozygous for a hypomorphic cGMP phosphodiesterase 6 b allele (Pde6bH620Q) (2008), Invest. Ophthalmol. Vis. Sci., 49, 5067-5076.
[Heikaus 2008] Heikaus, C.C.; Stout, J.R.; Sekharan, M.R.; Eakin, C.M.; Rajagopal, P.; Brzovic, P.S.; Beavo, J.A.; Klevit, R.E. Solution structure of the cGMP binding GAF domain from phosphodiesterase 5: insights into nucleotide specificity, dimerization, and cGMP-dependent conformational change (2008), J. Biol. Chem., 283, 22749-22759.
[Reingruber 2008] Reingruber, J.; Holcman, D. Estimating the rate constant of cyclic GMP hydrolysis by activated phosphodiesterase in photoreceptors (2008), J. Chem. Phys., 129, 145102.
[Nishiwaki 2008] Nishiwaki, Y.; Komori, A.; Sagara, H.; Suzuki, E.; Manabe, T.; Hosoya, T.; Nojima, Y.; Wada, H.; Tanaka, H.; Okamoto, H.; Masai, I. Mutation of cGMP phosphodiesterase 6alpha-subunit gene causes progressive degeneration of cone photoreceptors in zebrafish (2008), Mech. Dev., 125, 932-946.
[Chen 2008] Chen, J.; Yoshida, T.; Bitensky, M.W. Light-induced translocation of cyclic-GMP phosphodiesterase on rod disc membranes in rat retina (2008), Mol. Vis., 14, 2509-2517.
[Song 2008] Song, J.; Guo, L.W.; Muradov, H.; Artemyev, N.O.; Ruoho, A.E.; Markley, J.L. Intrinsically disordered gamma-subunit of cGMP phosphodiesterase encodes functionally relevant transient secondary and tertiary structure (2008), Proc. Natl. Acad. Sci. USA, 105, 1505-1510.
[Dadvar 2009] Dadvar, P.; Kovanich, D.; Folkers, G.E.; Rumpel, K.; Raijmakers, R.; Heck, A.J. Phosphatidylethanolamine-binding proteins, including RKIP, exhibit affinity for phosphodiesterase-5 inhibitors (2009), ChemBioChem, 10, 2654-2662.
[Sun 2010] Sun, X.Z.; Li, Z.F.; Liu, Y.; Fang, P.; Li, M.X. Inhibition of cGMP phosphodiesterase 5 suppresses matrix metalloproteinase-2 production in pulmonary artery smooth muscles cells (2010), Clin. Exp. Pharmacol. Physiol., 37, 362-367.
[Barren 2009] Barren, B.; Gakhar, L.; Muradov, H.; Boyd, K.K.; Ramaswamy, S.; Artemyev, N.O. Structural basis of phosphodiesterase 6 inhibition by the C-terminal region of the gamma-subunit (2009), EMBO J., 28, 3613-3622.
[Liu 2008] Liu, C.Q.; Leung, F.P.; Lee, V.W.; Lau, C.W.; Yao, X.; Lu, L.; Huang, Y. Prevention of nitroglycerin tolerance in vitro by T0156, a selective phosphodiesterase type 5 inhibitor (2008), Eur. J. Pharmacol., 590, 250-254.
[Koehler 2009] Koehler, T.S.; McVary, K.T. The relationship between erectile dysfunction and lower urinary tract symptoms and the role of phosphodiesterase type 5 inhibitors (2009), Eur. Urol., 55, 38-48.
[Gur 2008] Gur, S.; Sikka, S.C.; Hellstrom, W.J. Novel phosphodiesterase-5 (PDE5) inhibitors in the alleviation of erectile dysfunction due to diabetes and ageing-induced oxidative stress (2008), Expert Opin. Investig. Drugs, 17, 855-864.
[Speranza 2009] Speranza, L.; Franceschelli, S.; Pesce, M.; Vinciguerra, I.; De Lutiis, M.A.; Grilli, A.; Felaco, M.; Patruno, A. Phosphodiesterase type-5 inhibitor and oxidative stress (2009), Int. J. Immunopathol. Pharmacol., 21, 879-889.
[Li 2009] Li, M.; Sun, X.; Li, Z.; Liu, Y. Inhibition of cGMP phosphodiesterase 5 suppresses serotonin signalling in pulmonary artery smooth muscles cells (2009), Pharmacol. Res., 59, 312-318.
[Tsang 2011] Tsang, S.H.; Woodruff, M.L.; Lin, C.S.; Jacobson, B.D.; Naumann, M.C.; Hsu, C.W.; Davis, R.J.; Cilluffo, M.C.; Chen, J.; Fain, G.L. Effect of the ILE86TER mutation in the gamma subunit of cGMP phosphodiesterase (PDE6) on rod photoreceptor signaling (2011), Cell. Signal., 24, 181-188.
[Giachini 2011] Giachini, F.R.; Lima, V.V.; Carneiro, F.S.; Tostes, R.C.; Webb, R.C. Decreased cGMP level contributes to increased contraction in arteries from hypertensive rats: role of phosphodiesterase 1 (2011), Hypertension, 57, 655-663.
[Tosi 2011] Tosi, J.; Davis, R.J.; Wang, N.K.; Naumann, M.; Lin, C.S.; Tsang, S.H. shRNA knockdown of guanylate cyclase 2e or cyclic nucleotide gated channel alpha 1 increases photoreceptor survival in a cGMP phosphodiesterase mouse model of retinitis pigmentosa (2011), J. Cell. Mol. Med., 15, 1778-1787.
[Yamazaki 2010b] Yamazaki, A.; Tatsumi, M.; Bondarenko, V.A.; Kurono, S.; Komori, N.; Matsumoto, H.; Matsuura, I.; Hayashi, F.; Yamazaki, R.K.; Usukura, J. Mechanism for the regulation of mammalian cGMP phosphodiesterase6. 2: isolation and characterization of the transducin-activated form (2010), Mol. Cell. Biochem., 339, 235-251.
[Lakics 2010] Lakics, V.; Karran, E.H.; Boess, F.G. Quantitative comparison of phosphodiesterase mRNA distribution in human brain and peripheral tissues (2010), Neuropharmacology, 59, 367-374.
[Chu 2010] Chu, U.B.; Song, J.; Mavlyutov, T.A.; Guo, L.W. In vitro interaction of tubulin with the photoreceptor cGMP phosphodiesterase gamma-subunit (2010), Neurosci. Lett., 482, 225-229.
[Guo 2015] Guo, L.; Luo, L.; Ju, R.; Chen, C.; Zhu, L.; Li, J.; Yu, X.; Ye, C.; Zhang, D. Carboxyamidotriazole A novel inhibitor of both cAMP-phosphodiesterases and cGMP-phosphodiesterases (2015), Eur. J. Pharmacol., 746, 14-21 .